9 reactions in ModelSEED biochemistry, ordered through shared intermediates.

1. pseudotropine:NADP+ 3-oxidoreductase (rxn02033): NADP + Tropine <=> NADPH + H+ + Tropinone. EC 1.1.1.206; dG'0 2.1 +/- 0.4 kcal/mol (eQuilibrator)
2. RXN-8252.c (rxn11675): Hygrine => CO2 + 1-Methylpyrrolinium
3. RXN-8251.c (rxn24721): Hygrine <=> UNKNOWN
4. RXN-8253.c (rxn24722): UNKNOWN <=> Tropinone
5. RXN-8254.c (rxn24723): Tropine + phenyllactatyl-CoA => CoA + 6 H+ + Littorine. EC 2.3.1.185
6. R08434 (rxn12081): Littorine <=> Daturine. dG'0 1.0 +/- 0.1 kcal/mol (eQuilibrator)
7. L-Hyoscyamine,2-oxoglytarate:oxygen oxidoreductase ((6S)-hydroxylating) (rxn02702): O2 + 2-Oxoglutarate + Daturine => CO2 + Succinate + (6S)-Hydroxyhyoscyamine. EC 1.14.11.11
8. (6S)-6-Hydroxyhyoscyamine,2-oxoglutarate oxidoreductase (epoxide-forming) (rxn02654): O2 + 2-Oxoglutarate + (6S)-Hydroxyhyoscyamine => H2O + CO2 + Succinate + H+ + Scopolamine. EC 1.14.11.14, 1.14.20.13
9. (R)-phenyllactyl-CoA:tropine O-phenyllactyltransferase (rxn39900): Tropine + (R)-Phenyllactyl-CoA <=> CoA + Littorine. dG'0 0.2 +/- 0.6 kcal/mol (eQuilibrator)

Name of this MetaCyc pathway: hyoscyamine and scopolamine biosynthesis
Classes: Tropane Alkaloid Biosynthesis; Alkaloid Biosynthesis; Nitrogen-Containing Secondary Compound Biosynthesis; Secondary Metabolite Biosynthesis
Contained in: superpathway of hyoscyamine and scopolamine biosynthesis